Organism: Homo sapiens

Regulation collected from pathway and interaction resources:
1. STAT2 (Signal transducer and activator of transcription 2) activates [this gene product] [Cui2007, HINT, HPRD, InnateDB, IntAct, Lit-BM-17, MPPI, Macrophage, Reactome, Wang; PMID 15978943, 16195385, 17923090, 21903422, 33961781, 8943351, 9242679, 21178011, 21268015, 24065129, 12590259, 17351669, 23331499, 29145629, 7537377, 8621447]
2. STAT1 (Signal transducer and activator of transcription 1-alpha/beta) activates [this gene product] [Cui2007, HINT, HPRD, InnateDB, KEGG, Lit-BM-17, Macrophage, Reactome, Wang; PMID 16195385, 17923090, 8943351, 9242679, 24065129, 12590259, 17351669, 23331499, 29145629, 7537377, 8621447]
3. CREBBP (Histone lysine acetyltransferase CREBBP) activates [this gene product] [Macrophage, SIGNOR, Wang, iPTMnet; PMID 8848048, 17923090]
4. IFNAR2 (Interferon alpha/beta receptor 2) activates [this gene product] [InnateDB, IntAct, Lit-BM-17, SPIKE, Wang; PMID 17923090, 18456457]
5. EP300 (Histone acetyltransferase p300) activates [this gene product] [Macrophage, Wang; PMID 8848048]
6. IFNA1 activates [this gene product] [HPRD, Wang; PMID 8454630]
7. Signalling regulators without a cited paper, each activates [this gene product]: CEBPB, IFNAR1, IFNB1, PTGES2 [Wang]
8. BRCA1 (Breast cancer type 1 susceptibility protein) induces transcription of [this gene product] [TRRUST; PMID 12212615]
9. MYC (Myc proto-oncogene protein) regulates transcription of [this gene product] [HTRIdb; PMID 18414489]
10. STAT1 (Signal transducer and activator of transcription 1-alpha/beta) induces transcription of [this gene product] [ARACNe-GTEx, DoRothEA-A, ENCODE-proximal, ORegAnno, PAZAR, DoRothEA confidence A; PMID 22951020]
11. hsa-miR-373-3p targets the mRNA of [this gene product] [miRTarBase; PMID 25589644]
12. Acetylation at Lys81 by CREBBP [SIGNOR; PMID 17923090]
13. Binding partners, no direction known: IRF1 [HINT, Lit-BM-17; PMID 12799427, 20211142]; STAT6 [InnateDB, Wang; PMID 21268015]

Intercellular roles and location: intracellular, intracellular intercellular related
SIGNOR pathways: Thyroid Hormone Metabolism
SignaLink pathways: JAK/STAT

Target: IRF9
Identifier: Q00978
Protein name: Interferon regulatory factor 9